Pathway: L-histidine biosynthesis
Organism: Haemophilus influenzae (strain PittGG)

Class: Amino-acid biosynthesis

Sub-pathway: L-histidine from 5-phospho-alpha-D-ribose 1-diphosphate
Step 1 of 9: ATP phosphoribosyltransferase, gene hisG (CGSHiGG_05585), UniProt A5UGY0, EC 2.4.2.17
  1-(5-phospho-beta-D-ribosyl)-ATP + diphosphate = 5-phospho-alpha-D-ribose 1-diphosphate + ATP [RHEA:18473]
  Cofactors: Mg(2+)
  Regulation: Feedback inhibited by histidine.
  Location: Cytoplasm
  Function: Catalyzes the condensation of ATP and 5-phosphoribose 1-diphosphate to form N'-(5'-phosphoribosyl)-ATP (PR-ATP). Has a crucial role in the pathway because the rate of histidine biosynthesis seems to be controlled primarily by regulation of HisG enzymatic activity.
  Evidence for the pathway: by sequence model
Step 4 of 9: 1-(5-phosphoribosyl)-5-[(5-phosphoribosylamino)methylideneamino] imidazole-4-carboxamide isomerase, gene hisA (CGSHiGG_05610), UniProt A5UGY5, EC 5.3.1.16
  1-(5-phospho-beta-D-ribosyl)-5-[(5-phospho-beta-D-ribosylamino)methylideneamino]imidazole-4-carboxamide = 5-[(5-phospho-1-deoxy-D-ribulos-1-ylimino)methylamino]-1-(5-phospho-beta-D-ribosyl)imidazole-4-carboxamide [RHEA:15469]
  Location: Cytoplasm
  Evidence for the pathway: by sequence model
Step 6 of 9: Histidine biosynthesis bifunctional protein HisB, gene hisB (CGSHiGG_05600), UniProt A5UGY3, EC 3.1.3.15, 4.2.1.19
  D-erythro-1-(imidazol-4-yl)glycerol 3-phosphate = 3-(imidazol-4-yl)-2-oxopropyl phosphate + H2O [RHEA:11040]
  L-histidinol phosphate + H2O = L-histidinol + phosphate [RHEA:14465]
  Cofactors: Mg(2+), Zn(2+)
  Location: Cytoplasm
  Evidence for the pathway: by sequence model
Step 7 of 9: Histidinol-phosphate aminotransferase, gene hisC (CGSHiGG_05595), UniProt A5UGY2, EC 2.6.1.9
  L-histidinol phosphate + 2-oxoglutarate = 3-(imidazol-4-yl)-2-oxopropyl phosphate + L-glutamate [RHEA:23744]
  Cofactors: pyridoxal 5'-phosphate
  Evidence for the pathway: by sequence model
Step 8 of 9: Histidine biosynthesis bifunctional protein HisB, gene hisB (CGSHiGG_05600), UniProt A5UGY3, EC 3.1.3.15, 4.2.1.19
  D-erythro-1-(imidazol-4-yl)glycerol 3-phosphate = 3-(imidazol-4-yl)-2-oxopropyl phosphate + H2O [RHEA:11040]
  L-histidinol phosphate + H2O = L-histidinol + phosphate [RHEA:14465]
  Cofactors: Mg(2+), Zn(2+)
  Location: Cytoplasm
  Evidence for the pathway: by sequence model
